Koduru2022 - Lactobacillus casei BL23 (BioModels MODEL2210190002): Butanoate metabolism
Organism: Lacticaseibacillus casei BL23
11 reactions and 11 genes.

reaction | equation | compartment | EC | gene rule | PMID
3-methylbutanol dehydrogenase | 3-methylbutanal + H+ + Nicotinamide adenine dinucleotide - reduced <=> 3-methylbutanol + Nicotinamide adenine dinucleotide | cytoplasm | 1.1.1.1 | COBRAProtein30 | -
2-aceto-2-hydroxybutanoate synthase | 2-Oxobutanoate + H+ + Pyruvate => (S)-2-Aceto-2-hydroxybutanoate + CO2 | cytoplasm | 2.2.1.6 | COBRAProtein48 | -
2 methylbutanoyl p acyl kinase | 2 methylbutanoyl p + ADP => 2-methyl butanoic acid + ATP | cytoplasm | 2.7.2.1 | COBRAProtein49 | -
isovaleryl p acyl kinase | ADP + Isovaleryl phosphate => 3-methylbutanoic acid + ATP | cytoplasm | 2.7.2.1 | COBRAProtein49 | -
isobutyryl p acyl kinase | ADP + isobutyryl_phosphate => 2-methylpropanoic acid + ATP | cytoplasm | 2.7.2.1 | COBRAProtein49 | -
acetolactate decarboxylase | (S)-2-Acetolactate + H+ => (R)-Acetoin + CO2 | cytoplasm | 4.1.1.5 | COBRAProtein51 | -
acetoin dehydrogenase complex, E1 component, beta subunit | (R)-Acetoin + Coenzyme A + Nicotinamide adenine dinucleotide => Acetaldehyde + Acetyl-CoA + H+ + Nicotinamide adenine dinucleotide - reduced | cytoplasm | 2.3.1.190 | COBRAProtein53 and COBRAProtein52 and COBRAProtein54 and COBRAProtein55 | -
acetoin dehydrogenase | (R)-Acetoin + Nicotinamide adenine dinucleotide <=> Diacetyl + H+ + Nicotinamide adenine dinucleotide - reduced | cytoplasm | 1.1.1.303 | COBRAProtein637 or COBRAProtein637 | -
R R butanediol dehydrogenase | (R,R)-2,3-Butanediol + Nicotinamide adenine dinucleotide <=> (R)-Acetoin + H+ + Nicotinamide adenine dinucleotide - reduced | cytoplasm | - | COBRAProtein643 | -
alcohol dehydrogenase (2-Methylbutanol) | 2-methylbutanol + Nicotinamide adenine dinucleotide <=> 2-Methylbutanal + H+ + Nicotinamide adenine dinucleotide - reduced | cytoplasm | 1.1.1.1 | COBRAProtein40 | -
butyraldehyde:NAD+ oxidoreductase (CoA-acetylating) | Butanoyl-CoA + H+ + Nicotinamide adenine dinucleotide - reduced <=> Butanal + Coenzyme A + Nicotinamide adenine dinucleotide | cytoplasm | 1.2.1.10 | COBRAProtein40 | -